Polr1e (MGI:MGI:1929022)
Organism: Mus musculus
Type: Gene Ontology causal activity model

Annotated activities:
- Polr1e has RNA polymerase I general transcription initiation factor binding [PMID 8641287]
- Polr1e acts causally upstream of or within RNA polymerase I preinitiation complex assembly [PMID 8641287]
- Polr1e has protein binding; input Polr1b [PMID 8921381]
- Polr1e has protein binding; input Eif3l [PMID 11592397]
- Polr1e has protein binding; input Ubtf [PMID 11592397]
- Polr1e has protein binding; input Polr1g [PMID 15226435]
Other statements:
- Polr1e (located in nucleolus) [PMID 8641287]
- Polr1e (part of RNA polymerase I complex) [PMID 8641287]